Organism: Rattus norvegicus
Source: UbiBrowser, known E3 ligase substrates

Substrates (2):
- Epm2a (EPM2A glucan phosphatase, laforin): PMID 22199232
- Ppp1r3c (protein phosphatase 1, regulatory subunit 3C): PMID 22199232

E3 family: RING
E3 ubiquitin ligase: Nhlrc1 (NHL repeat containing E3 ubiquitin protein ligase 1)
